Curated chemical-gene interactions, Comparative Toxicogenomics Database
Organism: Homo sapiens

Interactions in context:
- the compound inhibits the reaction [SLC22A2 protein results in increased uptake of 4-(4-dimethylaminostyryl)-1-methylpyridinium] (PMID 21599003)

Compound: clomacran (MeSH C004624)
